Regulog: Zur - Caulobacterales
Species: Caulobacterales
Database: RegPrecise 3
Biological process: Zinc homeostasis
Effector: Zinc ion, (Zn2+)
Regulator family: FUR
Regulator type: Transcription factor
Regulation mode: repressor
Genomes: Caulobacter crescentus CB15 (10 genes); Caulobacter sp. K31 (5 genes); Phenylobacterium zucineum HLK1 (2 genes); Caulobacter segnis ATCC 21756 (9 genes)
Most common sites: GGAATGTTACTTTATAACACGCT, GTGATGTTATATCATAACAATTG, GATACGTTATTTCATAACAGTCT, CAATTGTTATGATATAACATCAC, CCCCTGTTACAGAATAACAGGGG, AGCGTGTTATAAAGTAACATTCC

Regulated gene orthologs, most conserved first:
- yciC (Putative zinc chaperone, COG0523 family): 4 of 4 genomes (CC0321, Caul_0196, PHZ_c3369, Cseg_3835)
- znuL (Zinc-regulated TonB-dependent outer membrane transporter): 4 of 4 genomes (CC0214, Caul_4694, PHZ_c0823, Cseg_3938)
- zrpW (Conserved hypothetical protein CC0320): 3 of 4 genomes (CC0320, Caul_0195, Cseg_3836)
- rplU (50S ribosomal protein L21): 3 of 4 genomes (CC0319, Caul_0194, Cseg_3837)
- rpmA (50S ribosomal protein L27): 3 of 4 genomes (CC0318, Caul_0193, Cseg_3838)
- znuK (Zinc-regulated TonB-dependent outer membrane transporter): 2 of 4 genomes (CC1517, Cseg_3085)
- znuG (Zinc-regulated ABC transporter, ATP-binding protein): 2 of 4 genomes (CC1518, Cseg_3084)
- znuH (Zinc-regulated ABC transporter, permease component): 2 of 4 genomes (CC1519, Cseg_3083)
- znuI (Zinc-regulated ABC transporter, permease component): 2 of 4 genomes (CC1520, Cseg_3082)
- znuM (Zinc-regulated TonB-dependent outer membrane transporter): 1 of 4 genomes (CC0663)
